Text mining of the figure suggests these Homo sapiens genes: ATP8A2, WDTC1, APRT, MFAP1, IMPA1, BRAP, EMP2, NT5C2

Caption: De novo biosynthetic pathway for caffeine. (A) The main biosynthetic pathway for caffeine in caffeine-producing plants. (B) The secondary (supplementary) biosynthetic pathway of caffeine in plants. SAM: S-adenosylmethionine, a key methyl donor in the biosynthesis of various compounds. AMP: Adenosine monophosphate, an intermediate in purine metabolism. IMP: Inosine monophosphate, a precursor in the purine biosynthesis pathway. XMP: Xanthosine monophosphate, an intermediate in the biosynthesis of xanthine derivatives. GMP: Guanosine monophosphate, involved in the synthesis of purine nucleotides
Paper: Progress in Methylxanthine Biosynthesis: Insights into Pathways and Engineering Strategies. Tongtong Jiang, et al. Int J Mol Sci. 2025 Feb;26(4). PMC11855574, F2
Pathway figure: De novo biosynthetic pathway for caffeine
